Curated chemical-gene interactions, Comparative Toxicogenomics Database
Organism: Rattus norvegicus

The compound results in decreased expression of protein:
- Aif1, Atf4, Becn1, Il6, Map1lc3b, Tnf (PMID 38720657)

The compound results in decreased activity of protein:
- Cyp1a2, Cyp2b1, Cyp2c11, Cyp2e1, Cyp3a2 (PMID 32738202)

The compound results in decreased phosphorylation of protein:
- Eif2a, Eif2ak3 (PMID 38720657)

Interactions in context:
- Tunicamycin inhibits the reaction [the compound results in decreased expression of AIF1 protein] (PMID 38720657)
- Tunicamycin inhibits the reaction [the compound results in decreased expression of ATF4 protein] (PMID 38720657)
- Tunicamycin inhibits the reaction [the compound results in decreased expression of BECN1 protein] (PMID 38720657)
- Tunicamycin inhibits the reaction [the compound results in decreased phosphorylation of EIF2A protein] (PMID 38720657)
- Tunicamycin inhibits the reaction [the compound results in decreased phosphorylation of EIF2AK3 protein] (PMID 38720657)
- Tunicamycin inhibits the reaction [the compound results in decreased expression of MAP1LC3B protein] (PMID 38720657)

Effects on cell and tissue processes:
- the compound results in increased negative regulation of autophagy, in Brain, Cerebral Cortex, Neurons (PMID 38720657)
- the compound results in increased negative regulation of blood-brain barrier permeability, in Brain, Blood-Brain Barrier (PMID 38720657)
- the compound results in increased negative regulation of inflammatory response, in Brain (PMID 38720657)
- Tunicamycin inhibits the reaction [the compound results in increased negative regulation of inflammatory response], in Brain (PMID 38720657)
- the compound results in increased negative regulation of neuron apoptotic process, in Brain, Cerebral Cortex, Neurons (PMID 38720657)

Compound: acacetin (MeSH C023717)
